MNXR152159: Ferroxamine transport via ABC system (periplasm)

Reaction: H(+) (MNXM1) [side 1] + ADP (MNXM40333) [side 1] + Ferroxamine (MNXM730514) [side 1] + phosphate (MNXM9) [side 1] = ATP (MNXM3) [side 1] + Ferroxamine (MNXM730514) [side 2] + H2O (WATER) [side 1]
Mass and charge balanced. Transport between compartments.
Compounds:
- H(+) (MNXM1; mnx:PROTON), H, charge 1, SMILES [H+]
- ADP (MNXM40333; chebi:456216), C10H12N5O10P2, charge -3, SMILES NC1=NC=NC2=C1N=CN2[C@@H]1O[C@H](COP(=O)([O-])OP(=O)([O-])[O-])[C@@H](O)[C@H]1O
- Ferroxamine (MNXM730514; keggC:C07597), C25H45FeN6O8, charge 0, SMILES CC(=O)N1CCCCCNC(=O)CCC(=O)N2CCCCCNC(=O)CCC(=O)N(CCCCCN)O[Fe](O1)O2
- phosphate (MNXM9; chebi:43474), HO4P, charge -2, SMILES [H]OP(=O)([O-])[O-]
- ATP (MNXM3; chebi:30616), C10H12N5O13P3, charge -4, SMILES NC1=NC=NC2=C1N=CN2[C@@H]1O[C@H](COP(=O)([O-])OP(=O)([O-])OP(=O)([O-])[O-])[C@@H](O)[C@H]1O
- H2O (WATER; mnx:WATER), H2O, charge 0, SMILES [H]O[H]

The same reaction in each source database:
- BiGG FEOXAMabcpp (Ferroxamine transport via ABC system (periplasm)): ADP C10H12N5O10P2 [cytosol] + Generic ferrioxamine-Fe-III [cytosol] + H+ [cytosol] + Phosphate [cytosol] = ATP C10H12N5O13P3 [cytosol] + H2O H2O [cytosol] + Generic ferrioxamine-Fe-III [periplasm]
